Ubiquitination and degradation of phosphorylated ARM

Organism: Drosophila melanogaster
Source: Reactome R-DME-209461

Spatzle (SPZ) dimer binding leads to Toll (TL) receptor homodimerisation and activation.
References, PMID: 15473860, 15041171, 16520547

Part of: WG ligand not bound to FZ receptors

Steps in order:

1. SLMB binds to phosphorylated ARM to form the 'destruction complex'
Inputs: SLMB:SKPA:LIN19:ROC1A:EFF + Phospho (4 sites) ARM:Phospho (3 sites) AXN:Phospho (6 sites) APC:PP2A:CKIalpha:DCO:SGG
Outputs: SLMB:SKPA:LIN19:ROC1A:EFF:Phospho (4 sites) ARM:Phospho (3 sites) AXN:Phospho (6 sites) APC:PP2A:CKIalpha:DCO:SGG
Location: cytosol
The phosphorylated Armadillo (ARM) is now recognised and bound by the F-box protein Slimb (SLMB), in the E3 ubiquitin ligase assembled complex additionally containing the S-phase kinase-associated protein SKPA, the Cullin orthologue, LIN19, the Ring-box protein containg ROC1A, and the ubiquitin-conjugating enzyme orthologue EFF.
Where:
  SLMB:SKPA:LIN19:ROC1A:EFF = complex of SLMB, SKPA, EFF, ROC1A, LIN19 (Cul1)
  Phospho (4 sites) ARM:Phospho (3 sites) AXN:Phospho (6 sites) APC:PP2A:CKIalpha:DCO:SGG = complex of SGG, Phospho (6 sites) APC, Phospho (3 sites) AXN, Phospho (4 sites) ARM, PP2A, DCO, CKIalpha
  Phospho (6 sites) APC = any of Phospho (6 sites) APC, Phospho (6 sites) APC2
  Phospho (6 sites) APC2: with 6 x phosphorylated residue
  Phospho (3 sites) AXN: with O-phospho-L-serine at 529, O-phospho-L-threonine at 517, O-phospho-L-serine at 522
  Phospho (4 sites) ARM: with O-phospho-L-serine at 44, O-phospho-L-serine at 48, O-phospho-L-threonine at 52, O-phospho-L-serine at 56
  PP2A = complex of PP2A-29B, MTS, TWS
  SLMB:SKPA:LIN19:ROC1A:EFF:Phospho (4 sites) ARM:Phospho (3 sites) AXN:Phospho (6 sites) APC:PP2A:CKIalpha:DCO:SGG = complex of SLMB:SKPA:LIN19:ROC1A:EFF, Phospho (4 sites) ARM:Phospho (3 sites) AXN:Phospho (6 sites) APC:PP2A:CKIalpha:DCO:SGG
Follows, from another pathway: Further phosphorylation of ARM by SGG (in Phosphorylation of ARM)
Followed by: step 2

2. Dissociation of free ubiquitinated and phosphorylated ARM from SLMB and the 'destruction complex'
Inputs: UBI-P63E + SLMB:SKPA:LIN19:ROC1A:EFF:Phospho (4 sites) ARM:Phospho (3 sites) AXN:Phospho (6 sites) APC:PP2A:CKIalpha:DCO:SGG
Outputs: Phospho (3 sites) AXN:Phospho (6 sites) APC:PP2A:CKIalpha:DCO:SGG + SLMB:SKPA:LIN19:ROC1A:EFF + UBI-P63E:Phospho (4 sites) ARM
Location: cytosol
Catalysed by: SLMB:SKPA:LIN19:ROC1A:EFF:Phospho (4 sites) ARM:Phospho (3 sites) AXN:Phospho (6 sites) APC:PP2A:CKIalpha:DCO:SGG, ubiquitin-protein transferase activity (active unit: SLMB:SKPA:LIN19:ROC1A:EFF) (EC 6.3.2.19)
The bound and phosphorylated Armadillo (ARM) is ubiquitated by the ubiquitin ligase assembled complex, whether this occurs when ARM is bound to the 'destruction complex' or after it has dissociated from it is unclear. The interaction between Slimb (SLMB) and ARM has weakened the latter's binding to the scaffolding molecules in the 'destruction complex'. ARM and the bound ubiquitin ligase assembled complex dissociate from Axin (AXN), APC (APC/APC2) and also from each other to leave free ubiquitinated and phosphorylated ARM which is now marked for degradation by the 26S proteasome.
Where:
  UBI-P63E = any of UBI-P63E 1, UBI-P63E 10, UBI-P63E 11 (RpS27A), UBI-P63E 12 (RpL40), UBI-P63E 2, UBI-P63E 3, UBI-P63E 4, UBI-P63E 5, UBI-P63E 6, UBI-P63E 7, UBI-P63E 8, UBI-P63E 9
  Phospho (3 sites) AXN:Phospho (6 sites) APC:PP2A:CKIalpha:DCO:SGG = complex of SGG, Phospho (6 sites) APC, Phospho (3 sites) AXN, PP2A, DCO, CKIalpha
  UBI-P63E:Phospho (4 sites) ARM = complex of Phospho (4 sites) ARM, UBI-P63E
Followed by: step 1, step 3
Leads on, in another pathway, to: ARM binds to APC and AXN in the 'destruction complex' (in Assembly of the 'destruction complex')

3. Ubiquitinated and phosphorylated ARM binds to and is degraded by the proteasome complex
Inputs: UBI-P63E:Phospho (4 sites) ARM
Outputs: UBI-P63E
Location: cytosol
Catalysed by: 26S proteasome, endopeptidase activity
The free ubiquitinated and phosphorylated Armadillo (ARM) is now targeted by the 26S proteasome which binds and then degrades it. The cytoplasmic concentration of Armadillo is now reduced.
Where:
  26S proteasome = complex of DOX-A2 (Rpn3), PROSMA5 (Prosalpha5), RPN2, RPN5, PROS26.4 (Rpt2), RPT1, RPN6, RPN11, RPT4, RPN1, PROS35 (Prosalpha6), PROSbeta5, PROSbeta3, CG13779 (Sem1), PROS25 (Prosalpha2), PROSalpha7, CG12000 (Prosbeta7), RPN9, PROS45 (Rpt6), PROSbeta2, MOV34 (Rpn8), UCH-L3 (Uch-L5), RPT3, CG5384 (Usp14), PROS26 (Prosbeta6), TBP-1 (Rpt5), PROS28.1 (Prosalpha4), I(2)05070 (Prosbeta1), CG17331 (Prosbeta4), RPN7, MND, PROSalpha6 (Prosalpha1), PROS54 (Rpn10), RPN12

Members (52): Apc, Apc2, Axn, CkIalpha, Cul1, Pp2A-29B, Prosalpha1, Prosalpha2, Prosalpha4, Prosalpha5, Prosalpha6, Prosalpha7, Prosbeta1, Prosbeta2, Prosbeta3, Prosbeta4, Prosbeta5, Prosbeta6, Prosbeta7, Roc1a, RpL40, RpS27A, Rpn1, Rpn10, Rpn11, Rpn12, Rpn2, Rpn3, Rpn5, Rpn6, Rpn7, Rpn8, Rpn9, Rpt1, Rpt2, Rpt3, Rpt4, Rpt5, Rpt6, Sem1, SkpA, Ubi-p63E, Uch-L5, Usp14, arm, dco, eff, mnd, mts, sgg, slmb, tws